Pathway figure: Tumour dormancy and clinical implications in breast cancer
Paper: Tumour dormancy and clinical implications in breast cancer. L Gelao, et al. Ecancermedicalscience. 2013;7:320. PMC3660156, Figure 4:
Text mining of the figure suggests these Homo sapiens genes: PLG, EGF, EGFR

Caption: . The activation of p38 pathway through the fibronectin receptor alpha 5b1 causes the cell cycle arrest and dormancy. The activation of ERK pathway instead leads to cell proliferation and tumour mass expansion. Furthermore, the secretion of MMPs by stromal cells determines the release of angiogenic or anti-angiogenic factors.
